Ortholog: protein C inhibitor
KEGG ortholog K03913
Symbol: SERPINA5, PCI

Pathways
  Complement and coagulation cascades (map04610)

Functional classification
  KEGG Orthology (KO) > Brite Hierarchies > Protein families: metabolism > Peptidases and inhibitors
  KEGG Orthology (KO) > Brite Hierarchies > Protein families: signaling and cellular processes > Glycosaminoglycan binding proteins
  Peptidases and inhibitors > Peptidase inhibitors > Family I4: serpin family
  Glycosaminoglycan binding proteins > Heparan sulfate / Heparin > Coagulation and fibrinolysis

Genes in model organisms
  Homo sapiens (human): SERPINA5
  Mus musculus (house mouse): Serpina5
  Rattus norvegicus (rat): Serpina5

Cross-references
  GO: 0004867

References
  Szabo R et al. Matriptase-3 is a novel phylogenetically preserved membrane-anchored serine protease with broad serpin reactivity. Biochem J 390:231-42 (2005) doi:10.1042/BJ20050299
